Equation: pseudouridine(1248) in human 18S rRNA + S-adenosyl-L-methionine = N(1)-methylpseudouridine(1248) in human 18S rRNA + S-adenosyl-L-homocysteine + H(+)
Left side:
- pseudouridine(1248) in human 18S rRNA: GENERIC:11638; reactive part psi-uridine residue (CHEBI:65314)
- S-adenosyl-L-methionine [S-adenosyl-L-methionine zwitterion]: CHEBI:59789; formula C15H23N6O5S, charge 1; SMILES C[S+](CC[C@H]([NH3+])C(=O)[O-])C[C@H]1O[C@@H](n2cnc3c(N)ncnc32)[C@H](O)[C@@H]1O
Right side:
- N(1)-methylpseudouridine(1248) in human 18S rRNA: GENERIC:11639; reactive part N(1)-methylpseudouridine 5'-phosphate residue (CHEBI:74890)
- S-adenosyl-L-homocysteine [S-adenosyl-L-homocysteine zwitterion]: CHEBI:57856; formula C14H20N6O5S, charge 0; SMILES Nc1ncnc2c1ncn2[C@@H]1O[C@H](CSCC[C@H]([NH3+])C(=O)[O-])[C@@H](O)[C@H]1O
- H(+) [hydron]: CHEBI:15378; formula H, charge 1; SMILES [H+]
Reaction SMILES (left to right): *O[C@H]1[C@@H](O)[C@H](C2=CNC(=O)NC2=O)O[C@@H]1COP(*)(=O)[O-].C[S+](CC[C@H]([NH3+])C(=O)[O-])C[C@H]1O[C@@H](N2C=NC3=C2N=CN=C3N)[C@H](O)[C@@H]1O>>*O[C@H]1[C@@H](O)[C@H](C2=CN(C)C(=O)NC2=O)O[C@@H]1COP(*)(=O)[O-].NC1=NC=NC2=C1N=CN2[C@@H]1O[C@H](CSCC[C@H]([NH3+])C(=O)[O-])[C@@H](O)[C@H]1O.[H+]
Status: approved, chemically balanced.
Specific form of: a pseudouridine in rRNA + S-adenosyl-L-methionine = an N(1)-methylpseudouridine in rRNA + S-adenosyl-L-homocysteine + H(+) (RHEA:46696)

Enzymes curated in Swiss-Prot (2 proteins, 2 organisms):
- Homo sapiens (Human): EMG1 (Q92979; experimental; PMID:20047967, PMID:27798105)
- Mus musculus (Mouse): Emg1 (O35130; by similarity)

Literature: PMID:20047967

Enzyme classification: EC 2.1.1.260, rRNA small subunit pseudouridine methyltransferase Nep1
Rhea entry RHEA:46712.
